HmgQ regulon
Shewanella denitrificans OS217, RegPrecise 3

Biological process: Tyrosine degradation
Effector: 4-hydroxyphenylpyruvate
Regulator family: LysR
Regulator locus tag: Sden_2161
Regulog: HmgQ - Shewanellaceae
Regulator type: Transcription factor
Regulation mode: activator (repressor)
Size: 3 genes in 2 operons
Method: comparative genomics reconstruction; positions are relative to the first gene's start codon

Regulated operons:
- hmgA-hpd. Site: ATCTATAAATTTGAT at -184 (score 5.3). Genes: hmgA (Sden_2162): Homogentisate 1,2-dioxygenase (EC 1.13.11.5); hpd (Sden_2163): 4-hydroxyphenylpyruvate dioxygenase (EC 1.13.11.27).
- hmgQ. Site: ATCAAATTTATAGAT at -77 (score 5.3). Genes: hmgQ (Sden_2161): Tyrosine degradation transcriptional regulator, LysR family.
